MNXR129407: (S)-malate dehydrogenase (NAD(+), oxaloacetate-forming)

Reaction: thio-NAD (MNXM1102098) + (S)-malate (MNXM1107192) = thio-NADH (MNXM162778) + oxaloacetate (MNXM46)
Not balanced or not checked.
Compounds:
- thio-NAD (MNXM1102098; metacycM:CPD-19562), C21H26N7O13P2S, charge -1, SMILES NC(=S)C1=CC=C[N+]([C@@H]2O[C@H](COP(=O)([O-])OP(=O)([O-])OC[C@H]3O[C@@H](N4C=NC5=C4N=CN=C5N)[C@H](O)[C@@H]3O)[C@@H](O)[C@H]2O)=C1
- (S)-malate (MNXM1107192; chebi:15589), C4H4O5, charge -2, SMILES O=C([O-])C[C@H](O)C(=O)[O-]
- thio-NADH (MNXM162778; sabiorkM:22887)
- oxaloacetate (MNXM46; chebi:16452), C4H2O5, charge -2, SMILES O=C([O-])CC(=O)C(=O)[O-]
EC numbers: 1.1.1.37 ((S)-malate dehydrogenase (NAD(+), oxaloacetate-forming))

The same reaction in each source database:
- SABIO-RK 10064: L-Malate + thio-NAD+ = H+ + Oxaloacetate + thio-NADH
